MNXR167526: reaction in the MetaNetX namespace

Reaction: N-(acetyl)-sphing-4-enine (MNXM1107513) + 1-(9Z)-octadecenoyl-2-octadecanoyl-sn-glycero-3-phosphocholine (MNXM69662) = 1-(9Z-octadecenoyl)-N-(acetyl)-sphing-4-enine (MNXM145609) + 2-octadecanoyl-sn-glycero-3-phosphocholine (MNXM734087)
Mass and charge balanced.
Compounds:
- N-(acetyl)-sphing-4-enine (MNXM1107513; chebi:46979), C20H39NO3, charge 0, SMILES CCCCCCCCCCCCC/C=C/[C@@H](O)[C@H](CO)NC(C)=O
- 1-(9Z)-octadecenoyl-2-octadecanoyl-sn-glycero-3-phosphocholine (MNXM69662; chebi:76073), C44H86NO8P, charge 0, SMILES CCCCCCCC/C=C\CCCCCCCC(=O)OC[C@H](COP(=O)([O-])OCC[N+](C)(C)C)OC(=O)CCCCCCCCCCCCCCCCC
- 1-(9Z-octadecenoyl)-N-(acetyl)-sphing-4-enine (MNXM145609; chebi:76054), C38H71NO4, charge 0, SMILES CCCCCCCC/C=C\CCCCCCCC(=O)OC[C@H](NC(C)=O)[C@H](O)/C=C/CCCCCCCCCCCCC
- 2-octadecanoyl-sn-glycero-3-phosphocholine (MNXM734087; chebi:76076), C26H54NO7P, charge 0, SMILES CCCCCCCCCCCCCCCCCC(=O)O[C@H](CO)COP(=O)([O-])OCC[N+](C)(C)C

The same reaction in each source database:
- Rhea 38791: 1-(9Z)-octadecenoyl-2-octadecanoyl-sn-glycero-3-phosphocholine + N-(acetyl)-sphing-4-enine = 2-octadecanoyl-sn-glycero-3-phosphocholine + 1-(9Z-octadecenoyl)-N-(acetyl)-sphing-4-enine
